D-glycero-D-manno-heptose 7-phosphate biosynthesis in Escherichia coli O81 (strain ED1a)

Class: Carbohydrate biosynthesis

Sub-pathway: D-glycero-alpha-D-manno-heptose 7-phosphate and D-glycero-beta-D-manno-heptose 7-phosphate from sedoheptulose 7-phosphate
Step 1 of 1: Phosphoheptose isomerase, gene gmhA (ECED1_0256), UniProt B7MQ59, EC 5.3.1.28
  2 D-sedoheptulose 7-phosphate = D-glycero-alpha-D-manno-heptose 7-phosphate + D-glycero-beta-D-manno-heptose 7-phosphate [RHEA:27489]
  Cofactors: Zn(2+)
  Location: Cytoplasm
  Evidence for the pathway: by sequence model
